Pathway figure: Model for the role of ΔNp73B in the DDR
Paper: ΔNp73β puts the brakes on DNA repair. Emma Vernersson-Lindahl, et al. Genes Dev. 2010 Mar 15;24(6):517-520. PMC2841329, Figure 1
Text mining of the figure suggests these Homo sapiens genes: H2AX, RAD50, ATM, MDM2

Caption: Model for the role of ΔNp73β in the DDR. The data presented by support a model in which ΔNp73β inhibits ATM–p53 signaling. (Left) In normal cells, ΔNp73β interacts with 53BP1, and p53 activity is kept in check via MDM2-mediated degradation. (Right) In response to dsDNA breaks triggered by DNA damage, the ΔNp73β:53BP1 complex is recruited to sites of DNA damage, ATM is activated, and MDM2’s inhibitory effect on p53 is alleviated; in the absence of ΔNp73, this pathway is enhanced. Although p73 is localized to DNA damage-induced foci under physiological conditions, this association is clearly not needed for 53BP1 localization, as 53BP1 localizes to sites of DNA damage even in the absence of ΔNp73.
